Text mining of the figure suggests these Homo sapiens genes: KIT, EGFR, ALK, RET, MTOR

Caption: Depiction of dysregulated oncogenic receptor tyrosine kinases (RTKs) and intracellular downstream mediators (green boxes). RTKs transduce signals from the binding of extracellular ligands and growth factors resulting in activation of downstream PI3K, JAK/STAT, PLC/PKC, and MAPK pathway mediators, causing nuclear translocation of transcription factor proteins, which regulate gene expression and the balance of proliferative and death signals within the cell. Molecular targets and their inhibitors are indicated (red boxes). Note that crizotinib and cabozantanib also target MET.
Paper: Principles of Kinase Inhibitor Therapy for Solid Tumors. Noah A. Cohen, et al. Ann Surg. ;265(2):311-319. PMC5199628, F1
Pathway figure: Principles of Kinase Inhibitor Therapy for Solid Tumors
